EC 3.2.1.4: cellulase (BRENDA) (part 13 of 49)
Reaction: endohydrolysis of (1->4)-beta-D-glucosidic linkages in cellulose, lichenin and cereal beta-D-glucans

Substrates and products (continued):
- phosphoric acid-swollen cellulose + H2O -> ?; Volvariella volvacea, Ruminiclostridium cellulolyticum, Brassica napus, Thermobifida fusca, Thermobifida fusca Cel9A, Lyrodus pedicellatus, uncultured bacterium [Ding 2001, Gaudin 2000, Molhoj 2001, Andre 2003, Zhou 2004, Larsson 2005, Xu 2004, Leis 2015]
- phosphoric acid-swollen cellulose + H2O -> ? (low activity); Thermochaetoides thermophila, Thermochaetoides thermophila CT2 [Li 2003a]
- phosphoric acid-swollen cellulose + H2O -> ? (weak); Ruminiclostridium cellulolyticum [Belaich 2002]
- phosphoric acid-treated wheat straw + H2O -> ? (product: 74% saccharification within 36 h, preparation containing cellulase and xylanase); Thermoascus aurantiacus, Thermoascus aurantiacus RCKK [Jain 2015a]
- pretreated sorghum stover + H2O -> ?; Streptomyces sp., Streptomyces sp. DSK59 [Budihal 2016]
- pullulan + H2O -> ?; Talaromyces funiculosus [Sahasrabudhe 1987]
- raffinose + H2O -> ?; Trichoderma atroviride [Huang 2017]
- rice husk + H2O -> ?; Trichoderma reesei, Trichoderma reesei NS 50013 [Balsan 2012]
- rice straw + H2O -> ?; Gracilibacillus sp., Gracilibacillus sp. SK1 [Yu 2015]
- salicin + H2O -> ? (low activity); Thermothelomyces thermophilus, Thermothelomyces thermophilus D-14 [Roy 1990]
- sea lettuce + H2O -> cellotriose + cellobiose + D-glucose (product: major products); Euphausia pacifica [Tsuji 2012]
- Sigmacell 101 + H2O -> ? (low activity, endo-beta-1,4-glucanase EG27); Ampullaria crossean [Li 2005]
- Sigmacell 101 + H2O -> ? (low activity, endo-beta-1,4-glucanase EG45); Ampullaria crossean [Li 2005]
- sodium carboxymethyl cellulose + H2O -> ?; Bacillus subtilis, Bacillus subtilis BME-15 [Lin 2009]
- soluble cellodextrin + H2O -> ? (product: no glucose, cellobiose and short chain cellooligosaccharides are formed); Mucor circinelloides, Mucor circinelloides NRRL 26519 [Saha 2004]
- soluble cellulose + H2O -> ? (endo mode of action. At the beginning only high molecular mass products are released suggesting an endowise action of the enzyme. The major product has a degree of polymerization of three, minor quantities of smaller and larger oligosaccharides are also produced. Not active against insoluble cellulose); unidentified microorganism [Voget 2006]
- soluble starch + H2O -> ?; Thermochaetoides thermophila [Zhou 2017]
- soybean husk + H2O -> ?; Trichoderma reesei, Trichoderma reesei NS 50013 [Balsan 2012]
- substrates are acid swollen cellulose, lichenan, beta-glucan, carboxymethyl cellulose, galactomannans, oat spelt xylan, avicel, and steam exploded bagasse, no activity glucomannan and laminarin; products: (not stated); Acetivibrio thermocellus [Ahmed 2009]
- sugarcane bagasse + H2O -> ?; Trichoderma reesei, Trichoderma reesei NS 50013, Bacillus sp. SR22 [Balsan 2012, Dos Santos 2018]
- sulfite-pulped spruce + H2O -> cellobiose + cellotriose (substrate concentration 1%); uncultured bacterium [Jensen 2018]
- tamarind xyloglucan + H2O -> ?; Cellulomonas fimi, Cellulomonas fimi NBRC 15513, Cellulomonas fimi NCIMB 8980, Cellulomonas fimi NCTC 7547, Cellulomonas fimi ATCC 484, Cellulomonas fimi JCM 1341, Cellulomonas fimi DSM 20113 [Saxena 2018]
- Whatman filter paper + H2O -> ?; Thermotoga petrophila, Thermotoga petrophila DSM 13995 [Ul Haq 2015]
- wheat straw + H2O -> ?; Trichoderma reesei, Trichoderma reesei NS 50013, Gracilibacillus sp., Gracilibacillus sp. SK1 [Balsan 2012, Yu 2015]
- xylan + H2O -> ?; Thermobifida fusca, Talaromyces funiculosus, Lenzites trabea, Populus x canadensis, Saccharolobus shibatae, Saccharolobus shibatae B12, Saccharolobus shibatae DSM 5389 [Robson 1989, Wilson 1988, Lachke 1988, Sahasrabudhe 1987, Herr 1978, Ohmiya 1995, Boyce 2018]
- xylan + H2O -> ? (20.3% of the activity with carboxymethyl cellulose); Bacillus subtilis, Bacillus subtilis LFS3 [Rawat 2012]
- xylan + H2O -> ? (22.5% of the activity with carboxymethylcellulose); Bacillus amyloliquefaciens, Bacillus amyloliquefaciens DL-3 [Lee 2008]
- xylan + H2O -> ? (3.3% of the activity with carboxymethyl cellulose); bacterium enrichment culture [Wang 2015]
- xylan + H2O -> ? (6% of the activity with barley beta-glucan with the insoluble xylan from oats spelt, 27% of the activity with barley beta-glucan with the soluble xylan from oats spelt, catalytic domain of endoglucanase G); Fibrobacter succinogenes [Iyo 1996]
- xylan + H2O -> ? (about 2% of the activity with barley beta-glucan); Orpinomyces joyonii [Ye 2001]
- xylan + H2O -> ? (activity of truncated enzyme form); Ruminococcus albus, Ruminococcus albus F-40 [Ohara 2000]
- xylan + H2O -> ? (beechwood xylan, 34% , and birchwood xylan, 31% of the activity on carboxymethyl cellulose, respectively); Alicyclobacillus vulcanalis [Boyce 2015]
- xylan + H2O -> ? (endoglucanase B); Cellulomonas fimi [Robson 1989]
- xylan + H2O -> ? (hydrolysis with endoglucanase B, no action with endoglucanase A and C); Athelia rolfsii [Lachke 1988]
- xylan + H2O -> ? (low acrtivity, endo-beta-1,4-glucanase EG27); Ampullaria crossean [Li 2005]
- xylan + H2O -> ? (low acrtivity, endo-beta-1,4-glucanase EG45); Ampullaria crossean [Li 2005]
- xylan + H2O -> ? (no activity); Acetivibrio thermocellus [Joliff 1986]
- xylan + H2O -> ? (product: 20% of the activity with carboxymethyl cellulose); Aspergillus niger, Aspergillus niger HO [Rawat 2015]
- xylan + H2O -> ? (product: 6.1% of the activity with carboxymethyl cellulose); Actinomyces sp. 40, Actinomyces sp. 40 Korean Native Goat 40 [Kim 2016a]
- xylan + H2O -> ? (product: main products: cellobiose + cellotetraose); Niallia circulans [Kim 1995]
- xylan + H2O -> ? (the smallest product is a disaccharide); Acetivibrio thermocellus [Abdeev 2001]
- xylan + H2O -> ? (weak activity); Ruminiclostridium cellulolyticum [Gaudin 2000]
- xylan + H2O -> D-xylose + ? (at 90°C, pH 4 by an enzyme mix consisting of SSO1354 and additional glycosyl hydrolases); Saccharolobus solfataricus [Maurelli 2008]
- xyloglucan + H2O -> ?; Populus x canadensis, Populus alba [Ohmiya 1995, Hartati 2008]
- xyloglucan + H2O -> ? (a beta-1,4-1,6-glucan, 40% activity compared to barley beta-glucan); uncultured bacterium [Schroeder 2018]
- xyloglucan + H2O -> ? (isolated from tamarind); Aspergillus terreus, Aspergillus terreus NIH 2624 [Segato 2017]
- xyloglucan + H2O -> ? (product: 71% of the activity with carboxymethyl cellulose); Aspergillus niger, Aspergillus niger HO [Rawat 2015]
- yacon + H2O -> ?; Trichoderma reesei [Balsan 2012]
- yam + H2O -> ?; Trichoderma reesei [Balsan 2012]
- yeast glucan + H2O -> ? (best substrate of isoform cellulase I, no substrate of isoforms cellulase II and III); Thermoascus aurantiacus [Shepherd 1981]

Metals and ions:
- effect of metal ions tested: Ca2+, Mg2+, Hg2+, Fe2+, Cu2+, Zn2+, SDS, dithiothreitol and metal chelator such as EDTA; Bacillus sp. (in: Bacteria) [Saleem 2008]
- enzyme activity is not affected by Hg2+; Marinobacter sp. [Shanmughapriya 2009]
- no effect by Al3+ at 10 mM; Volvariella volvacea [Li 2018c]
- no effect by F-, I- and NO3-; Ampullaria crossean [Wang 2003]
- no effect by Zn2+ on Rucel5B activity; uncultured rumen bacterium [Bao 2011]
- no inhibition up to 7 mM of Ca2+, Zn2+ and K+ is observed; Gymnascella citrina [Jabbar 2008]
- no or poor effect by 1 mM of Mg2+, Ba2+, Zn2+, Ca2+, and Ni2+; Pseudoalteromonas sp. DY3 [Basit 2018]
- no or poor effect by Ca2+, Na+, K+, Mg2+, and Fe2+; Rhodococcus sp. [Zeng 2018]
- no or poor effects by Li+, K+, Na+, Mg2+, and Fe3+; uncultured bacterium [Zhao 2018]
- poor effects by Ca2+ on endoglucanase activity at 1-5 mM; Thermochaetoides thermophila [Hua 2018]
- the enzymatic activity is enhanced or not affected by the presence of Na+, K+, Li+, Ca2+, or 2-mercaptoethanol; Bispora sp. MEY-1 [Luo 2010]
- the enzyme contains an unusual metal-ion site, which is originally modelled as a Ca2+ site (PDB ID 2xqo) but features aspartic acid, asparagine and two histidine imidazoles as coordinating residues, which are more consistent with a transition-metal binding environment. This metal-ion site can accommodate a range of transition metals, i.e. Fe2+, Cu2+, Mn2+ and Ni2+, but not Ca2+, whilst the three-dimensional structure and mass spectrometry show that one of the histidines is partially covalently modified and is present as a 2-oxohistidine residue, a feature that is rarely observed but that is believed to be involved in an off-switch to transition-metal binding. Atomic resolution complexes define the metal-ion site and also reveal the binding of an unusual fructosylated oligosaccharide, which is presumably present as a contaminant in the cellohexaose used for crystallization; Acetivibrio thermocellus [Urresti 2018]
- the impact of metal ions Ca2+ and Mg2+ is more significant at higher temperatures; uncultured bacterium [Schroeder 2018]
- Ag+ (stimulates); Bacillus sp. (in: Bacteria) [Mawadza 2000]
- Ba2+ (1 mM, 1.3fold activation); Lysobacter sp. [Ogura 2006]
- Ba2+ (2 mM, more than 150% of initial activity); Paenibacillus sp. X4 [Lee 2018]
- Ba2+ (26.1% activation at 10 mM); Volvariella volvacea [Li 2018c]
- Ba2+ (activates about 20% at 1 mM); Aspergillus glaucus [Li 2018a]
- Br- (activates); Ampullaria crossean [Wang 2003]
- Ca2+; Acetivibrio thermocellus, Acetivibrio cellulolyticus, Populus x canadensis, uncultured microorganism [Robson 1989, Ohmiya 1995, Cheng 2016]
- Ca2+ (1 mM, 1.3fold activation); Lysobacter sp. [Ogura 2006]
- Ca2+ (1 mM, 111% of initial activity); Neurospora crassa [Kadowaki 2015]
- Ca2+ (1 mM, 116% of initial activtiy); Ganoderma lucidum [Manavalan 2015]
- Ca2+ (2 mM, 1.5fold activation); Salipaludibacillus agaradhaerens [Hirasawa 2006]
- Ca2+ (5 mM, 1.1fold activation, substrate: carboxymethyl cellulose); Thermochaetoides thermophila [Hua 2018]
- Ca2+ (5 mM, 1.2fold activation, substrate: xylan); Thermochaetoides thermophila [Hua 2018]
- Ca2+ (5 mM, 1.3fold activation of activity with carboxymethyl cellulose, 1.1fold activation of xylanase activity, fusion enzyme (EG-M-Xyn) of endoglucanase (cellulase) from Teleogryllus emma and xylanase from Thermomyces lanuginosus); Teleogryllus emma [Chen 2018b]
- Ca2+ (5 mM, 1.3fold stimulation); Haloarcula sp. [Li 2013a]
- Ca2+ (5 mM, 119% of initial activity); Aspergillus fischeri [Liu 2015]
- Ca2+ (5 mM, 128% of initial activity); Rasamsonia emersonii [Wang 2014]
- Ca2+ (5 mM, 156% of initial activity); Bacillus vallismortis [Gaur 2015]
- Ca2+ (57.8% relative activity); Phialophora sp. CGMCC 3328 [Zhao 2012]
- Ca2+ (85.5% relative activity); Phialophora sp. CGMCC 3328 [Zhao 2012]
- Ca2+ (CaCl2 or MgCl2 required); Fibrobacter succinogenes [Forano 1994]
- Ca2+ (activates); Thermochaetoides thermophila [Li 2018b]
- Ca2+ (activates 40% at 5 mM and 31% at 10 mM); uncultured bacterium [Schroeder 2018]
- Ca2+ (activates about 20% at 1 mM); Aspergillus glaucus [Li 2018a]
- Ca2+ (activity of mutant enzyme DELTA1-90 is enhances in a concentration-dependent manner up to about 40 mM); Brassica napus [Molhoj 2001]
- Ca2+ (chimeric construct C10 has a Ca2+ ion bound to the backbone oxygen of G130 and to the side chains of D168, D170 and N171 with an average distance of 2.3 A); Geobacillus sp., Bacillus subtilis [Chang 2016]
- Ca2+ (enhances activity); Thermochaetoides thermophila, Thermothelomyces thermophilus [Li 2003a, Roy 1990]
- Ca2+ (stimulates); Thermomyces lanuginosus, Bacillus cellulyticus K-12, Acetivibrio thermocellus [Olutiola 1982, Lee 1999, Romaniec 1992]
- Ca2+ (stimulates activity of endoglucanase E1); Thermobifida fusca [Robson 1989]
- Ca2+ (stimulation); Aspergillus niger [Rawat 2015]
- Ca2+ (strong stimulation of cellulose-solubilizing activity, no effect on carboxymethylcellulase activity); Acetivibrio cellulolyticus [MacKenzie 1982]
- Ca2+ (the thermostability of the enzyme is maintained in part by the binding of Ca2+ in a DxDxDG Ca2+-binding motif, atypical of most archaeal proteins); Pyrococcus furiosus [Kim 2012]
- Ca2+ (two endogenous calcium ions are observed in the calcium-binding sites of all CtCel9QDELTAc structures, enzyme mutant structure analysis, overview); Acetivibrio thermocellus [Jeng 2019]
- Ca2+ activates Salinivibrio sp. NTU-05 Cu2+ activates Salinivibrio sp. NTU-05 Fe3+ activates Salinivibrio sp. NTU-05 Hg2+ activates Salinivibrio sp. NTU-05 K+ activates Salinivibrio sp. NTU-05 Mg2+ activates Salinivibrio sp. NTU-05 Mn2+ activates Salinivibrio sp. NTU-05 Na+ activate sat 0-20% v/w, optimally at 5% v/w Salinivibrio sp. NTU-05 Zn2+ activates Salinivibrio sp. NTU-05 [Wang 2009b]
- Ca2+ activates the truncated enzyme mutant CtLic26A-Cel5 about 2fold; Acetivibrio thermocellus [Ahmed 2009]
- CaCl2 (46.5% residual activity in the presence of 2.4 M CaCl2); Saccharolobus solfataricus [Klose 2012]
- CaCl2 (5 mM, activation to 109% of control); Bacillus amyloliquefaciens [Lee 2008]
- CaCl2 (stimulation to 122% of control); uncultured microorganism [Feng 2007]
- Cd2+ (activates slightly at 10 mM); uncultured bacterium [Khalili Ghadikolaei 2018]
- Cl- (60 mM, activates); Ampullaria crossean [Wang 2003]
- Co2+; uncultured microorganism [Cheng 2016]
- Co2+ (1 mM, increase activity by 38%); Bacillus sp. (in: Bacteria) [Mawadza 2000]
- Co2+ (1 mM, significant increase of enzyme activity); Bacillus subtilis [Ma 2020]
- Co2+ (10 mM, enhances activity 1.56fold); uncultured bacterium [Zhao 2021]
- Co2+ (145% of initial activity); Xanthomonas sp. EC102 [Woo 2014]
- Co2+ (149% of initial activity); Xanthomonas sp. EC102 [Woo 2014]
- Co2+ (2 mM, 130% of initial activity); Citrobacter farmeri [Bai 2016]
- Co2+ (2 mM, 40% stimulation); Niallia circulans [Kim 1995]
- Co2+ (2 mM, slight activation, cellulase I); Fusarium verticillioides [Matsumoto 1974]
- Co2+ (5 mM, 1.4fold activation, substrate: carboxymethyl cellulose); Thermochaetoides thermophila [Hua 2018]
- Co2+ (5 mM, 3.3fold activation of activity with carboxymethyl cellulose, 1.4fold activation of xylanase activity, fusion enzyme (EG-M-Xyn) of endoglucanase (cellulase) from Teleogryllus emma and xylanase from Thermomyces lanuginosus); Teleogryllus emma [Chen 2018b]
- Co2+ (50.9% activation); Thermothelomyces thermophilus [Berto 2019]
- Co2+ (69.2% relative activity); Phialophora sp. CGMCC 3328 [Zhao 2012]
- Co2+ (85.5% relative activity); Phialophora sp. CGMCC 3328 [Zhao 2012]
- Co2+ (87.8% activation); Gloeophyllum trabeum [Berto 2019]
- Co2+ (activates); Lysinibacillus sphaericus, uncultured rumen bacterium [Singh 2004, Bao 2011]

References:
[Forano 1994] Forano, E.; Broussolle, V.; Gaudet, G.; Bryant, J.A. Molecular cloning, expression, and characterization of a new endoglucanase gene from Fibrobacter succinogenes S85 (1994), Curr. Microbiol., 28, 7-14.
[Robson 1989] Robson, L.M.; Chambliss, G.H. Cellulases of bacterial origin (1989), Enzyme Microb. Technol., 11, 626-644.
[Wilson 1988] Wilson, D.B. Cellulases of Thermomonospora fusca (1988), Methods Enzymol., 160, 314-323.
[Lachke 1988] Lachke, A.H.; Deshpande, M.V. Sclerotium rolfsii: status in cellulase research (1988), FEMS Microbiol. Rev., 54, 177-194.
[Sahasrabudhe 1987] Sahasrabudhe, N.A.; Lachke, A.H.; Ranjekar, P.K. Characterization of the purified multifunctional cellulase component of Penicillium funiculosum (1987), Biotechnol. Lett., 9, 881-886.
[Joliff 1986] Joliff, G.; Beguin, P.; Juy, M.; Millet, J.; Ryter, A.; Poljak, R.; Aubert, J.P. Isolation, crystallization and properties of a new cellulase of Clostridium thermocellum overproduced in Escherichia coli (1986), Bio/Technology, 4, 896-900.
[Iyo 1996] Iyo, A.H.; Forsberg, C.W. Endoglucanase from Fibrobacter succinogenes S85 belongs to a class of enzymes characterized by a basic C-terminal domain (1996), Can. J. Microbiol., 42, 934-943.
[Olutiola 1982] Olutiola, P.O. Characterization of cellulase from Humicola lanuginosa (1982), Experientia, 38, 1332-1333.
[MacKenzie 1982] MacKenzie, C.R.; Bilous, D. Location and kinetic properties of the cellulase system of Acetivibrio cellulolyticus (1982), Can. J. Microbiol., 28, 1158-1164.
[Herr 1978] Herr, D.; Baumer, F.; Dellweg, H. Purification and properties of an extracellular endo-1,4-beta-glucanase from Lenzites trabea (1978), Arch. Microbiol., 117, 287-292.
[Matsumoto 1974] Matsumoto, K.; Endo, Y.; Tamiya, N.; Kano, M.; Miyauchi, K.; Abe, J. Studies on cellulase produced by the phytopathogens. Purification and enzymatic properties of cellulase of Fusarium moniliforme (1974), J. Biochem., 76, 563-572.
[Lee 1999] Lee, T.K.; Kim, C.H. Molecular cloning and expression of an endo-beta-1,4-D-glucanase I (avicelase I) gene from Bacillus cellulolyticus K-12 and characterization of the recombinant enzyme (1999), Appl. Biochem. Biotechnol., 80, 121-125.
[Kim 1995] Kim, C.H. Characterization and substrate specificity of an endo-beta-1,4-D-glucanase I (avicelase I) from an extracellular multienzyme complex of Bacillus circulans (1995), Appl. Environ. Microbiol., 61, 959-965.
[Ohmiya 1995] Ohmiya, Y.; Takeda, T.; Nakamura, S.; Sakai, F.; Hayashi, T. Purification and properties of a wall-bound endo-1,4-beta-glucanase from suspension-cultured poplar cells (1995), Plant Cell Physiol., 36, 607-614.
[Romaniec 1992] Romaniec, M.P.M.; Fauth, U.; Kobayashi, T.; Huskisson, N.S.; Barker, P.J.; Demain, A.L. Purification and characterization of a new endoglucanase from Clostridium thermocellum (1992), Biochem. J., 283, 69-73.
[Abdeev 2001] Abdeev, R.M.; Goldenkova, I.V.; Musiychuk, K.A.; Piruzian, E.S. Exploring the properties of thermostable Clostridium thermocellum cellulase CelE for the purpose of its expression in plants (2001), Biochemistry, 66, 808-813.
[Ohara 2000] Ohara, H.; Noguchi, J.; Karita, S.; Kimura, T.; Sakka, K.; Ohmiya, K. Sequence of egV and properties of EgV, a Ruminococcus albus endoglucanase containing a dockerin domain (2000), Biosci. Biotechnol. Biochem., 64, 80-88.
[Li 2003a] Li, D.C.; Lu, M.; Li, Y.L.; Lu, J. Purification and characterization of an endocellulase from the thermophilic fungus Chaetomium thermophilum CT2 (2003), Enzyme Microb. Technol., 33, 932-937.
[Ding 2001] Ding, S.J.; Ge, W.; Buswell, J.A. Endoglucanase I from the edible straw mushroom,Volvariella volvacea: purification, characterization, cloning and expression (2001), Eur. J. Biochem., 268, 5687-5695.
[Ye 2001] Ye, X.Y.; Ng, T.B.; Cheng, K.J. Purification and characterization of a cellulase from the ruminal fungus Orpinomyces joyonii cloned in Escherichia coli (2001), Int. J. Biochem. Cell Biol., 33, 87-94.
[Gaudin 2000] Gaudin, C.; Belaich, A.; Champ, S.; Belaich, J.P. CelE, a multidomain cellulase from Clostridium cellulolyticum: a key enzyme in the cellulosome? (2000), J. Bacteriol., 182, 1910-1915.
[Belaich 2002] Belaich, A.; Parsiegla, G.; Gal, L.; Villard, C.; Haser, R.; Belaich, J.P. Cel9M, a new family 9 cellulase of the Clostridium cellulolyticum cellulosome (2002), J. Bacteriol., 184, 1378-1384.
[Mawadza 2000] Mawadza, C.; Hatti-Kaul, R.; Zvauya, R.; Mattiasson, B. Purification and characterization of cellulases produced by two Bacillus strains (2000), J. Biotechnol., 83, 177-187.
[Singh 2004] Singh, J.; Batra, N.; Sobti, R.C. Purification and characterisation of alkaline cellulase produced by a novel isolate, Bacillus sphaericus JS1 (2004), J. Ind. Microbiol. Biotechnol., 31, 51-56.
[Molhoj 2001] Molhoj, M.; Ulvskov, P.; Dal Degan, F. Characterization of a functional soluble form of a Brassica napus membrane-anchored endo-1,4-beta-glucanase heterologously expressed in Pichia pastoris (2001), Plant Physiol., 127, 674-684.
[Andre 2003] Andre, G.; Kanchanawong, P.; Palma, R.; Cho, H.; Deng, X.; Irwin, D.; Himmel, M.E.; Wilson, D.B.; Brady, J.W. Computational and experimental studies of the catalytic mechanism of Thermobifida fusca cellulase Cel6A (E2) (2003), Protein Eng., 16, 125-134.
[Wang 2003] Wang, J.; Ding, M.; Li, Y.H.; Chen, Q.X.; Xu, G.J.; Zhao, F.K. A monovalent anion affected multi-functional cellulase EGX from the mollusca,Ampullaria crossean (2003), Protein Expr. Purif., 31, 108-114.
[Li 2005] Li, Y.H.; Guo, R.; Yin, Q.Y.; Ding, M.; Zhang, S.L.; Xu, G.J.; Zhao, F.K. Purification and characterization of two endo-beta-1,4-glucanases from mollusca, Ampullaria crossean (2005), Acta Biochim. Biophys. Sin., 37, 702-708.
[Zhou 2004] Zhou, W.; Irwin, D.C.; Escovar-Kousen, J.; Wilson, D.B. Kinetic studies of Thermobifida fusca Cel9A active site mutant enzymes (2004), Biochemistry, 43, 9655-9663.
[Larsson 2005] Larsson, A.M.; Bergfors, T.; Dultz, E.; Irwin, D.C.; Roos, A.; Driguez, H.; Wilson, D.B.; Jones, T.A. Crystal structure of Thermobifida fusca endoglucanase Cel6A in complex with substrate and inhibitor: the role of tyrosine Y73 in substrate ring distortion (2005), Biochemistry, 44, 12915-12922.
[Xu 2004] Xu, P.; Distel, D.L. Purification and characterization of an endo-1,4-beta-D-glucanase from the cellulolytic system of the wood-boring marine mollusk Lyrodus pedicellatus (Bivalvia: Teredinidae) (2004), Mar. Biol., 144, 947-953.
[Saha 2004] Saha, B.C. Production, purification and properties of endoglucanase from a newly isolated strain of Mucor circinelloides (2004), Proc. Biochem., 39, 1871-1876.
[Hirasawa 2006] Hirasawa, K.; Uchimura, K.; Kashiwa, M.; Grant, W.D.; Ito, S.; Kobayashi, T.; Horikoshi, K. Salt-activated endoglucanase of a strain of alkaliphilic Bacillus agaradhaerens (2006), Antonie van Leeuwenhoek, 89, 211-219.
[Feng 2007] Feng, Y.; Duan, C.J.; Pang, H.; Mo, X.C.; Wu, C.F.; Yu, Y.; Hu, Y.L.; Wei, J.; Tang, J.L.; Feng, J.X. Cloning and identification of novel cellulase genes from uncultured microorganisms in rabbit cecum and characterization of the expressed cellulases (2007), Appl. Microbiol. Biotechnol., 75, 319-328.
[Lee 2008] Lee, Y.J.; Kim, B.K.; Lee, B.H.; Jo, K.I.; Lee, N.K.; Chung, C.H.; Lee, Y.C.; Lee, J.W. Purification and characterization of cellulase produced by Bacillus amyoliquefaciens DL-3 utilizing rice hull (2008), Biores. Technol., 99, 378-386.
[Ogura 2006] Ogura, J.; Toyoda, A.; Kurosawa, T.; Chong, A.L.; Chohnan, S.; Masaki, T. Purification, characterization, and gene analysis of cellulase (Cel8A) from Lysobacter sp. IB-9374 (2006), Biosci. Biotechnol. Biochem., 70, 2420-2428.
[Voget 2006] Voget, S.; Steele, H.L.; Streit, W.R. Characterization of a metagenome-derived halotolerant cellulase (2006), J. Biotechnol., 126, 26-36.
[Jabbar 2008] Jabbar, A.; Rashid, M.H.; Javed, M.R.; Perveen, R.; Malana, M.A. Kinetics and thermodynamics of a novel endoglucanase (CMCase) from Gymnoascella citrina produced under solid-state condition (2008), J. Ind. Microbiol. Biotechnol., 35, 515-524.
[Lin 2009] Lin, L.; Meng, X.; Liu, P.; Hong, Y.; Wu, G.; Huang, X.; Li, C.; Dong, J.; Xiao, L.; Liu, Z. Improved catalytic efficiency of endo-beta-1,4-glucanase from Bacillus subtilis BME-15 by directed evolution (2009), Appl. Microbiol. Biotechnol., 82, 671-679.
[Maurelli 2008] Maurelli, L.; Giovane, A.; Esposito, A.; Moracci, M.; Fiume, I.; Rossi, M.; Morana, A. Evidence that the xylanase activity from Sulfolobus solfataricus Oalpha is encoded by the endoglucanase precursor gene (sso1354) and characterization of the associated cellulase activity (2008), Extremophiles, 12, 689-700.
[Hartati 2008] Hartati, S.; Sudarmonowati, E.; Park, Y.W.; Kaku, T.; Kaida, R.; Baba, K.; Hayashi, T. Overexpression of poplar cellulase accelerates growth and disturbs the closing movements of leaves in sengon (2008), Plant Physiol., 147, 552-561.
[Saleem 2008] Saleem, M.; Akhtar, M.S.; Yasmin, R.; Zahid, M.; Malik, N.N.; Afzal, M.; Rajoka, M.I. Production, purification and characterization of beta-1,4-endoglucanase from a novel bacterial strain CTP-09 of a Bacillus sp (2008), Protein Pept. Lett., 15, 402-410.
[Shanmughapriya 2009] Shanmughapriya, S.; Kiran, G.S.; Selvin, J.; Thomas, T.A.; Rani, C. Optimization, purification, and characterization of extracellular mesophilic alkaline cellulase from sponge-associated Marinobacter sp. MSI032 (2009), Appl. Biochem. Biotechnol., 162, 625-640.
[Luo 2010] Luo, H.; Yang, J.; Yang, P.; Li, J.; Huang, H.; Shi, P.; Bai, Y.; Wang, Y.; Fan, Y.; Yao, B. Gene cloning and expression of a new acidic family 7 endo-beta-1,3-1,4-glucanase from the acidophilic fungus Bispora sp. MEY-1 (2010), Appl. Microbiol. Biotechnol., 85, 1015-1023.
[Ahmed 2009] Ahmed, S.; Deka, D.; Jawed, M.; Goyal, D.; Fontes, C.; Goyal, A. Biochemical characterization of a recombinant derivative (CtLic26A-Cel5) of a cellulosomal cellulase from Clostridium thermocellum (2009), Curr. Trends Biotechnol. Pharm., 3, 56-63.
[Wang 2009b] Wang, C.; Hsieh, Y.; Ng, C.; Chan, H.; Lin, H.; Tzeng, W.; Shyu, Y. Purification and characterization of a novel halostable cellulase from Salinivibrio sp. strain NTU-05 (2009), Enzyme Microb. Technol., 44, 373-379.
[Bao 2011] Bao, L.; Huang, Q.; Chang, L.; Zhou, J.; Lu, H. Screening and characterization of a cellulase with endocellulase and exocellulase activity from yak rumen metagenome (2011), J. Mol. Catal. B, 73, 104-110.
[Kim 2012] Kim, H.W.; Kataoka, M.; Ishikawa, K. Atomic resolution of the crystal structure of the hyperthermophilic family 12 endocellulase and stabilizing role of the DxDxDG calcium-binding motif in Pyrococcus furiosus (2012), FEBS Lett., 586, 1009-1013.
[Klose 2012] Klose, H.; Röder, J.; Girfoglio, M.; Fischer, R.; Commandeur, U. Hyperthermophilic endoglucanase for in planta lignocellulose conversion (2012), Biotechnol. Biofuels, 5, 63.
[Li 2013a] Li, X.; Yu, H.Y. Characterization of a halostable endoglucanase with organic solvent-tolerant property from Haloarcula sp. G10 (2013), Int. J. Biol. Macromol., 62, 101-106.
[Wang 2014] Wang, K.; Luo, H.; Bai, Y.; Shi, P.; Huang, H.; Xue, X.; Yao, B. A thermophilic endo-1,4-beta-glucanase from Talaromyces emersonii CBS394.64 with broad substrate specificity and great application potentials (2014), Appl. Microbiol. Biotechnol., 98, 7051-7060.
[Balsan 2012] Balsan, G.; Astolfi, V.; Benazzi, T.; Meireles, M.A.; Maugeri, F.; Di Luccio, M.; Dal Pra, V.; Mossi, A.J.; Treichel, H.; Mazutti, M.A. Characterization of a commercial cellulase for hydrolysis of agroindustrial substrates (2012), Bioprocess Biosyst. Eng., 35, 1229-1237.
[Tsuji 2012] Tsuji, A.; Sato, S.; Kondo, A.; Tominaga, K.; Yuasa, K. Purification and characterization of cellulase from North Pacific krill (Euphausia pacifica). Analysis of cleavage specificity of the enzyme (2012), Comp. Biochem. Physiol. B, 163, 324-333.
[Rawat 2012] Rawat, R.; Tewari, L. Purification and characterization of an acidothermophilic cellulase enzyme produced by Bacillus subtilis strain LFS3 (2012), Extremophiles, 16, 637-644.
[Rawat 2015] Rawat, R.; Kumar, S.; Chadha, B.S.; Kumar, D.; Oberoi, H.S. An acidothermophilic functionally active novel GH12 family endoglucanase from Aspergillus niger HO: purification, characterization and molecular interaction studies (2015), Antonie Van Leeuwenhoek, 107, 103-117.
[Boyce 2015] Boyce, A.; Walsh, G. Characterisation of a novel thermostable endoglucanase from Alicyclobacillus vulcanalis of potential application in bioethanol production (2015), Appl. Microbiol. Biotechnol., 99, 7515-7525.
[Kim 2016a] Kim, S.C.; Kang, S.H.; Choi, E.Y.; Hong, Y.H.; Bok, J.D.; Kim, J.Y.; Lee, S.S.; Choi, Y.J.; Choi, I.S.; Cho, K.K. Cloning and characterization of an endoglucanase gene from Actinomyces sp. Korean Native Goat 40 (2016), Asian-Australas. J. Anim. Sci., 29, 126-133.
[Yu 2015] Yu, H.; Li, X. Alkali-stable cellulase from a halophilic isolate, Gracilibacillus sp. SK1 and its application in lignocellulosic saccharification for ethanol production (2015), Biomass Bioenergy, 81, 19-25.
[Jain 2015a] Jain, K.K.; Bhanja Dey, T.; Kumar, S.; Kuhad, R.C. Production of thermostable hydrolases (cellulases and xylanase) from Thermoascus aurantiacus RCKK: a potential fungus (2015), Bioprocess Biosyst. Eng., 38, 787-796.
[Budihal 2016] Budihal, S.R.; Agsar, D.; Patil, S.R. Enhanced production and application of acidothermophilic Streptomyces cellulase (2016), Biores. Technol., 200, 706-712.
[Gaur 2015] Gaur, R.; Tiwari, S. Isolation, production, purification and characterization of an organic-solvent-thermostable alkalophilic cellulase from Bacillus vallismortis RG-07 (2015), BMC Biotechnol., 15, 19.
[Leis 2015] Leis, B.; Heinze, S.; Angelov, A.; Pham, V.T.; Thuermer, A.; Jebbar, M.; Golyshin, P.N.; Streit, W.R.; Daniel, R.; Liebl, W. Functional screening of hydrolytic activities reveals an extremely thermostable cellulase from a deep-sea archaeon (2015), Front. Bioeng. Biotechnol., 3, 95.
[Wang 2015] Wang, M.; Lai, G.L.; Nie, Y.; Geng, S.; Liu, L.; Zhu, B.; Shi, Z.; Wu, X.L. Synergistic function of four novel thermostable glycoside hydrolases from a long-term enriched thermophilic methanogenic digester (2015), Front. Microbiol., 6, 509.
[Manavalan 2015] Manavalan, T.; Manavalan, A.; Thangavelu, K.P.; Heese, K. Characterization of a novel endoglucanase from Ganoderma lucidum (2015), J. Basic Microbiol., 55, 761-771.
[Kadowaki 2015] Kadowaki, M.A.; Camilo, C.M.; Muniz, A.B.; Polikarpov, I. Functional characterization and low-resolution structure of an endoglucanase Cel45A from the filamentous fungus Neurospora crassa OR74A: thermostable enzyme with high activity toward lichenan and beta-glucan (2015), Mol. Biotechnol., 57, 574-588.
[Liu 2015] Liu, Y.; Dun, B.; Shi, P.; Ma, R.; Luo, H.; Bai, Y.; Xie, X.; Yao, B. A novel GH7 endo-beta-1,4-glucanase from Neosartorya fischeri P1 with good thermostability, broad substrate specificity and potential application in the brewing industry (2015), PLoS ONE, 10, e0137485.
[Chang 2016] Chang, C.J.; Lee, C.C.; Chan, Y.T.; Trudeau, D.L.; Wu, M.H.; Tsai, C.H.; Yu, S.M.; Ho, T.H.; Wang, A.H.; Hsiao, C.D.; Arnold, F.H.; Chao, Y.C. Exploring the mechanism responsible for cellulase thermostability by structure-guided recombination (2016), PLoS ONE, 11, e0147485.
[Woo 2014] Woo, M.H.; Chang, Y.H.; Lee, H.S.; Pak, P.J.; Kim, J.S.; Chung, N. First thermostable endo-beta-1,4-glucanase from newly isolated Xanthomonas sp. EC102 (2014), Protein J., 33, 110-117.
[Roy 1990] Roy, S. K.; S. K. Dey; S. K. Raha; Chakrabarty, S.L. Purification and properties of an extracellular endoglucanase from Myceliophthora thermophila D-14 (ATCC 48104) (1990), J. Gen. Microbiol., 136, 1967-1971.
[Zhao 2012] Zhao, J.; Shi, P.; Li, Z.; Yang, P.; Luo, H., Bai, Y., Wang, Y.; Yao, B. Two neutral thermostable cellulases from Phialophora sp. G5 act synergistically in the hydrolysis of filter paper (2012), Bioresour. Technol., 121, 404-410.
[Shepherd 1981] Shepherd, M.G.; Tong, C.C.; Cole, A.L. Substrate specificity and mode of action of the cellulases from the thermophilic fungus Thermoascus aurantiacus (1981), Biochem. J., 193, 67-74 .
[Huang 2017] Huang, X.M.; Li, Q.Q.; Chen, X.L.; Fan, J.X.; Xu, X.H.; Sun, X.D.; Li, D.Y.; Zhao, H.X. Expression and characteristics of an endoglucanase from Trichoderma atroviride (TaEGII) in Saccharomyces cerevisiae (2017), Appl. Biochem. Biotechnol., 182, 1158-1170 .
[Segato 2017] Segato, F.; Dias, B.; Berto, G.L.; de Oliveira, D.M.; De Souza, F.H.M.; Citadini, A.P.; Murakami, M.T.; Damasio, A.R.L.; Squina, F.M.; Polikarpov, I. Cloning, heterologous expression and biochemical characterization of a non-specific endoglucanase family 12 from Aspergillus terreus NIH2624 (2017), Biochim. Biophys. Acta, 1865, 395-403 .
[Zhou 2017] Zhou, Q.; Ji, P.; Zhang, J.; Li, X.; Han, C. Characterization of a novel thermostable GH45 endoglucanase from Chaetomium thermophilum and its biodegradation of pectin (2017), J. Biosci. Bioeng., 124, 271-276 .
[Lee 2018] Lee, J.P.; Kim, Y.A.; Kim, S.K.; Kim, H. Characterization of a multimodular endo-beta-1,4-glucanase (Cel9K) from Paenibacillus sp. X4 with a potential additive for saccharification (2018), J. Microbiol. Biotechnol., 28, 588-596 .
[Bai 2016] Bai, X.; Yuan, X.; Wen, A.; Li, J.; Bai, Y.; Shao, T. Cloning, expression and characterization of a cold-adapted endo-1, 4-beta-glucanase from Citrobacter farmeri A1, a symbiotic bacterium of Reticulitermes labralis (2016), PeerJ, 2016, e2679 .
[Cheng 2016] Cheng, J.; Huang, S.; Jiang, H.; Zhang, Y.; Li, L.; Wang, J.; Fan, C. Isolation and characterization of a non-specific endoglucanase from a metagenomic library of goat rumen (2016), World J. Microbiol. Biotechnol., 32, 1-8 .
[Ul Haq 2015] Ul Haq, I.; Muneer, B.; Hussain, Z.; Khan, M.; Afzal, S.; Majeed, S.; Akram, F.; Akmal, S. Thermodynamic and saccharification analysis of cloned GH12 endo-1,4-beta-glucanase from Thermotoga petrophila in a mesophilic host (2015), Protein Pept. Lett., 22, 785-794 .
[Zeng 2018] Zeng, X.; Xue, D. Increasing of activity and thermostability of cold active butanol-tolerant endoglucanase from a marine Rhodococcus sp. under high concentrations of butanol condition (2018), 3 Biotech, 8, 265 .
[Urresti 2018] Urresti, S.; Cartmell, A.; Liu, F.; Walton, P.H.; Davies, G.J. Structural studies of the unusual metal-ion site of the GH124 endoglucanase from Ruminiclostridium thermocellum (2018), Acta Crystallogr. Sect. F, 74, 496-505 .
[Saxena 2018] Saxena, H.; Hsu, B.; de Asis, M.; Zierke, M.; Sim, L.; Withers, S.G.; Wakarchuk, W. Characterization of a thermostable endoglucanase from Cellulomonas fimi ATCC484 (2018), Biochem. Cell Biol., 96, 68-76 .
[Jeng 2019] Jeng, W.Y.; Liu, C.I.; Lu, T.J.; Lin, H.J.; Wang, N.C.; Wang, A.H. Crystal structures of the C-terminally truncated endoglucanase Cel9Q from Clostridium thermocellum complexed with cellodextrins and Tris (2019), ChemBioChem, 20, 295-307 .
[Berto 2019] Berto, G.L.; Velasco, J.; Tasso Cabos Ribeiro, C.; Zanphorlin, L.M.; Noronha Domingues, M.; Tyago Murakami, M.; Polikarpov, I.; de Oliveira, L.C.; Ferraz, A.; Segato, F. Functional characterization and comparative analysis of two heterologous endoglucanases from diverging subfamilies of glycosyl hydrolase family 45 (2019), Enzyme Microb. Technol., 120, 23-35 .
[Khalili Ghadikolaei 2018] Khalili Ghadikolaei, K.; Gharechahi, J.; Haghbeen, K.; Akbari Noghabi, K.; Hosseini Salekdeh, G.; Shahbani Zahiri, H. A cold-adapted endoglucanase from camel rumen with high catalytic activity at moderate and low temperatures an anomaly of truly cold-adapted evolution in a mesophilic environment (2018), Extremophiles, 22, 315-326 .
[Li 2018a] Li, Z.; Pei, X.; Zhang, Z.; Wei, Y.; Song, Y.; Chen, L.; Liu, S.; Zhang, S.H. The unique GH5 cellulase member in the extreme halotolerant fungus Aspergillus glaucus CCHA is an endoglucanase with multiple tolerance to salt, alkali and heat prospects for straw degradation applications (2018), Extremophiles, 22, 675-685 .
[Basit 2018] Basit, A.; Liu, J.; Miao, T.; Zheng, F.; Rahim, K.; Lou, H.; Jiang, W. Characterization of two endo-beta-1, 4-xylanases from Myceliophthora thermophila and their saccharification efficiencies, synergistic with commercial cellulase (2018), Front. Microbiol., 9, 233 .
[Chen 2018b] Chen, C.C.; Gao, G.J.; Kao, A.L.; Tsai, Z.C. Bi-functional fusion enzyme (EG-M-Xyn)EG-M-Xyn displaying endoglucanase and xylanase activities and its utility in improving lignocellulose degradation (2018), Int. J. Biol. Macromol., 111, 722-729 .
[Hua 2018] Hua, C.; Li, W.; Han, W.; Wang, Q.; Bi, P.; Han, C.; Zhu, L. Characterization of a novel thermostable GH7 endoglucanase from Chaetomium thermophilum capable of xylan hydrolysis (2018), Int. J. Biol. Macromol., 117, 342-349 .
[Zhao 2018] Zhao, J.; Guo, C.; Zhang, L.; Tian, C. Biochemical and functional characterization of a novel thermoacidophilic, heat and halo-ionic liquids tolerant endo-beta-1,4-glucanase from saline-alkaline lake soil microbial metagenomic DNA (2018), Int. J. Biol. Macromol., 118, 1035-1044 .
[Dos Santos 2018] Dos Santos, Y.Q.; de Veras, B.O.; de Franca, A.F.J.; Gorlach-Lira, K.; Velasques, J.; Migliolo, L.; Dos Santos, E.A. A new salt-tolerant thermostable cellulase from a marine Bacillus sp. strain (2018), J. Microbiol. Biotechnol., 28, 1078-1085 .
[Boyce 2018] Boyce, A.; Walsh, G. Expression and characterisation of a thermophilic endo-1,4-beta-glucanase from Sulfolobus shibatae of potential industrial application (2018), Mol. Biol. Rep., 45, 2201-2211 .
[Li 2018b] Li, W.; Ji, P.; Zhou, Q.; Hua, C.; Han, C. Insights into the synergistic biodegradation of waste papers using a combination of thermostable endoglucanase and cellobiohydrolase from Chaetomium thermophilum (2018), Mol. Biotechnol., 60, 49-54 .
[Jensen 2018] Jensen, M.S.; Fredriksen, L.; MacKenzie, A.K.; Pope, P.B.; Leiros, I.; Chylenski, P.; Williamson, A.K.; Christopeit, T.; Ostby, H.; Vaaje-Kolstad, G.; Eijsink, V.G.H. Discovery and characterization of a thermostable two-domain GH6 endoglucanase from a compost metagenome (2018), PLoS ONE, 13, e0197862 .
[Li 2018c] Li, L.; Huang, C.; Zhao, F.; Deng, T.; Lin, Y.; Zheng, S.; Liang, S.; Han, S. Improved production and characterization of Volvariella volvacea endoglucanase 1 expressed in Pichia pastoris (2018), Protein Expr. Purif., 152, 107-113 .
[Schroeder 2018] Schroeder, C.; Burkhardt, C.; Busch, P.; Schirrmacher, G.; Claren, J.; Antranikian, G. Characterization of a theme C glycoside hydrolase family 9 endo-beta-glucanase from a biogas reactor metagenome (2018), Protein J., 37, 454-460 .
[Ma 2020] Ma, L.; Aizhan, R.; Wang, X.; Yi, Y.; Shan, Y.; Liu, B.; Zhou, Y.; Lue, X. Cloning and characterization of low-temperature adapted GH5-CBM3 endo-cellulase from Bacillus subtilis 1AJ3 and their application in the saccharification of switchgrass and coffee grounds (2020), AMB Express, 10, 42.
[Zhao 2021] Zhao, X.; Liu, L.; Deng, Z.; Liu, S.; Yun, J.; Xiao, X.; Li, H. Screening, cloning, enzymatic properties of a novel thermostable cellulase enzyme, and its potential application on water hyacinth utilization (2021), Int. Microbiol., 24, 337-349.